Text mining of the figure suggests these Homo sapiens genes: EGFR, PTEN, INPP4B, PTPN12, MTOR, WEE2, WEE1, ATR, ATM, AR, BRCA2, BRCA1

Caption: Current and future potential therapeutic targets in TNBC include: modulation of homologous recombination repair mechanism deficiency (platinum alkylators, PARP inhibitors [yellow], Chk1/2 inhibitors [blue]), modulation of p53 family signaling (PI3K/Akt/mTOR inhibitors [red], Chk1/2 inhibitors, Wee1 inhibitors [blue]), modulation of androgen receptor (PI3K/Akt/mTOR inhibitors [red], AR antagonists [dark green]), modulation of MAPK/MEK pathway (MEK inhibitors [light green]).
Paper: NEW STRATEGIES FOR TRIPLE NEGATIVE BREAST CANCER – DECIPHERING THE HETEROGENEITY. Ingrid A. Mayer, et al. Clin Cancer Res. ;20(4):782-790. PMC3962777, F2
Pathway figure: NEW STRATEGIES FOR TRIPLE NEGATIVE BREAST CANCER – DECIPHERING THE HETEROGENEITY
